Caption: Melatonin-mediated biotic stress response in plants. Abbreviation: ROS, reactive oxygen species; PAMPs, pathogen-associated molecular patterns; MAMPs, microbe-associated molecular patterns; MAPK, Mitogen-activated protein kinase; NO, nitric oxide; SA, salicylic acid; JA, jasmonic acid; ET, ethylene. Dotted arrows represent the hypothetical pathway.
Paper: The Role of Phyto-Melatonin and Related Metabolites in Response to Stress. Yang Yu, et al. Molecules. 2018 Aug;23(8):1887. PMC6222801, F3
Pathway figure: Melatonin-mediated biotic stress response in plants
